# Retinoic acid receptor-γ
Class: nuclear hormone receptor
Family: 1B. Retinoic acid receptors
Genes: human RARG; mouse Rarg; rat Rarg

Ligands:
Endogenous: tretinoin (agonist, non-selective; pKd 9.6; human; PMID 8380496, 8264595, 10964567, 7791761, 10637371)
Approved drug: adapalene (agonist, family selective; pKi 6.9; human; PMID 8544175)
Approved drug: alitretinoin (agonist, selective; pKd 9.0; human; PMID 10964567, 7791761)
Approved drug: palovarotene (agonist; human)
Approved drug: tamibarotene (agonist; pEC50 6.2; human; PMID 20925433)
Approved drug: tazarotene (agonist, family selective; pEC50 7.4; human; PMID 19058965)
Approved drug: tretinoin (agonist, non-selective; pEC50 9.7; human; PMID 19058965)
Approved drug: trifarotene (agonist, selective; pEC50 8.1; human; PMID 29706423)
AHPN (agonist, selective; pKi 7.1; human; PMID 8544175)
BMS270394 (agonist; pIC50 6.3; human; PMID 10964567, 10841540)
CD666 (agonist; pKd 7.2; human; PMID 1323296)
Ro 40-6055 (agonist; pEC50 7.9; human; PMID 19058965)
TTNPB (agonist; pIC50 7.8; human; PMID 8264595, 10964567)
[3H]9-cis-retinoic acid (agonist, full agonist; pKd 9.2; mouse; PMID 8380496)
AGN193109 (antagonist; pIC50 8.5; human; PMID 8798442, 10777502, 10637371)
BMS493 (antagonist, selective; pIC50 7.0; human; PMID 11805839)
CD2665 (antagonist, selective; pIC50 7.1; human; PMID 9187263)
MM 11253 (antagonist, selective; human; PMID 10723137)
YCT-529 (antagonist; pIC50 5.5; human; PMID 39756562)